Reaction: H2O + 2-Aminobenzoyl-KLRSGKQ-N-(2,4-dinitrophenyl)ethylenediamine <-> 2-Aminobenzoyl-KLR + SGKQ-N-(2,4-dinitrophenyl)ethylenediamine (SABIO-RK)

Homo sapiens: Serine endopeptidases (EC 3.4.21), KLK6 (Q92876). Source: Substrate specificity of human kallikrein 6: salt and glycosaminoglycan activation effects (PMID 16321973).
  - 2-Aminobenzoyl-KLRSGKQ-N-(2,4-dinitrophenyl)ethylenediamine + H2O => 2-Aminobenzoyl-KLR + SGKQ-N-(2,4-dinitrophenyl)ethylenediamine; recombinant; pH 7.5, 37 °C; concentration(2-Aminobenzoyl-KLRSGKQ-N-(2,4-dinitrophenyl)ethylenediamine) 1e-07 to 1e-05 M, kcat 5.6 s^-1, concentration(unknown compound) 7.5e-09 to 1.5e-08 M, Km(2-Aminobenzoyl-KLRSGKQ-N-(2,4-dinitrophenyl)ethylenediamine) 5.8e-06 M, kcat/Km(2-Aminobenzoyl-KLRSGKQ-N-(2,4-dinitrophenyl)ethylenediamine) 9.66e+05 M^-1 s^-1
  - 2-Aminobenzoyl-KLRSGKQ-N-(2,4-dinitrophenyl)ethylenediamine + H2O => 2-Aminobenzoyl-KLR + SGKQ-N-(2,4-dinitrophenyl)ethylenediamine; recombinant; pH 9, 37 °C; concentration(2-Aminobenzoyl-KLRSGKQ-N-(2,4-dinitrophenyl)ethylenediamine) 1e-07 to 1e-05 M, Km(2-Aminobenzoyl-KLRSGKQ-N-(2,4-dinitrophenyl)ethylenediamine) 1.8e-06 M, kcat/Km(2-Aminobenzoyl-KLRSGKQ-N-(2,4-dinitrophenyl)ethylenediamine) 3.33e+05 M^-1 s^-1, concentration(unknown compound) 7.5e-09 to 1.5e-08 M, kcat 0.6 s^-1